Pathway figure: TGFB Signaling in the Pancreatic Tumor Microenvironment
Paper: TGFβ Signaling in the Pancreatic Tumor Microenvironment. Daniel R. Principe, et al. Cancers (Basel). 2021 Oct;13(20):5086. PMC8533869, F1
Text mining of the figure suggests these Homo sapiens genes: SMAD4, TGFBR2, TGFBR1, SMAD2, SMAD3
Text mining of the figure suggests these Mus musculus genes: Smad4, Tgfbr2, Tgfbr1, Smad2, Smad3, ras

Caption: Simplified schema of TGFβ signaling in PDAC cells. TGFβ family ligands associate with the N-terminal extra-cellular ligand-binding ectodomain of the type 2 TGFβ receptor (TGFBR2), which then recruits the type 1 TGFβ receptor (TGFBR1). TGFBR1 phosphorylates SMAD2 and SMAD3 proteins via its serine/threonine kinase domains, leading to the formation of a heteroligomer with SMAD4. This activated SMAD complex then translocates to the nucleus, and SMAD4 associates with CAGAC motifs (or SMAD-binding elements) via its MH1 domain to alter gene expression. In benign and neoplastic pancreatic epithelial cells, the TGFβ/SMAD pathway can arrest the cell cycle via transcriptional upregulation of cyclin-dependent kinase (CDK) inhibitors including p15INK4A, p21CIF1/WAF1, and others. This blocks the transition from G1 to S phase by repressing cyclin–CDK complexes, as well as direct several additional cellular processes as described in this review. TGFβ signaling also involves several non-SMAD components, most notably the RAS/RAF/MEK/ERK pathway, which occurs through the direct phosphorylation of ShcA. TGFβ signaling also involves crosstalk with several additional pathways, including PI3K, NFκB, and many others. Although the biologic effects of these signaling events are varied, most non-SMAD TGFβ signaling appears to facilitate epithelial-to-mesenchymal transition (EMT) and cell migration.
